MNXR130123: D-lactate dehydrogenase

Reaction: (R)-lactate (MNXM1371362) + 3-Acetylpyridine-adenine dinucleotide (MNXM728473) = pyruvate (MNXM23) + Reduced 3-acetylpyridine-adenine dinucleotide (MNXM727847)
Not balanced or not checked.
EC numbers: 1.1.1.28 (D-lactate dehydrogenase)

The same reaction in each source database:
- SABIO-RK 10883: D-Lactate + 3-Acetylpyridine-adenine dinucleotide = Pyruvate + H+ + Reduced 3-acetylpyridine-adenine dinucleotide
